MNXR192829: reaction in the MetaNetX namespace

Reaction: a [phospholipid]-palmitelaidate = a (9Z)-hexadecenoyl-containing glycerolipid
Not balanced or not checked.
Compounds:
- a [phospholipid]-palmitelaidate (MNXM1134641; metacycM:Phospholipid-palmitelaidate), C16H29O*, charge 0, SMILES [*]C(=O)CCCCCCC/C=C/CCCCCC
- a (9Z)-hexadecenoyl-containing glycerolipid (MNXM67519; chebi:88261), C16H29O*, charge 0, SMILES [*]C(=O)CCCCCCC/C=C\CCCCCC
EC numbers: 5.2.1.M1

The same reaction in each source database:
- MetaCyc RXN-21043: a [phospholipid]-palmitoleate => a [phospholipid]-palmitelaidate
